Organism: Homo sapiens

Steps (the source gives no order; links and order are inferred where one step's product is used by another):

Step 1. Complex assembly
Equation: peptide/MHC II [extracellular region] + CD4 + Monovalent TCR/CD3 {inactive} [integral to membrane] -> TCR/CD3/MHC II/CD4 {active} [integral to membrane]
Where:
  peptide/MHC II = complex of peptide, MHC II alpha (HLA-DRA), MHC II beta
  Monovalent TCR/CD3 {inactive} = complex of 2 TCRz (CD247), 2 CD3E, TCR-alpha (TRAC), CD3D, CD3G, TCR-beta (TRBC1)
  TCR/CD3/MHC II/CD4 {active} = complex of MHC II alpha (HLA-DRA), 2 TCRz (CD247), 2 CD3E, CD4, peptide, TCR-alpha (TRAC), CD3D, CD3G, TCR-beta (TRBC1), MHC II beta
Evidence (PubMed): 12507424, 12397360
Followed by: step 14, step 2, step 10

Step 2.
Equation: SHP2 (PTPN11) -> SHP2 (PTPN11) {inactive}
Catalysed by: TCR/CD3/MHC II/CD4 {active} [integral to membrane]
Evidence (PubMed): 15933714

Step 3. Complex assembly
Equation: CD28 + B7 family -> B7 family/CD28 {active, form 1}
Takes place in: integral to membrane
Where:
  CD28 (as a complex) = complex of 2 CD28
  B7 family = any of CD80, CD86
  B7 family/CD28 {active, form 1} = complex of B7 family, 2 CD28
Evidence (PubMed): 7545666
Followed by: step 4

Step 4.
Equation: B7 family/CD28 {active, form 1} -> B7 family/CD28 {active, form 2}
Takes place in: integral to membrane
Catalysed by: TCR/CD3/MHC II/CD4/LCK {active}
Where:
  B7 family/CD28 {active, form 2} = complex of B7 family, 2 CD28 {O4'-phospho-L-tyrosine at 191, O4'-phospho-L-tyrosine at 206, O4'-phospho-L-tyrosine at 209, O4'-phospho-L-tyrosine at 218}
  TCR/CD3/MHC II/CD4/LCK {active} = complex of 2 CD3E {active, O4'-phospho-L-tyrosine at 188, O4'-phospho-L-tyrosine at 199}, MHC II alpha (HLA-DRA), CD3D {active, O4'-phospho-L-tyrosine at 149, O4'-phospho-L-tyrosine at 160}, peptide, CD4, Lck {O4'-phospho-L-tyrosine at 394}, TCR-alpha (TRAC), CD3G, TCR-beta (TRBC1), 2 TCRz (CD247) {active, O4'-phospho-L-tyrosine at 72, O4'-phospho-L-tyrosine at 83, O4'-phospho-L-tyrosine at 111, O4'-phospho-L-tyrosine at 123, O4'-phospho-L-tyrosine at 142, O4'-phospho-L-tyrosine at 153}, MHC II beta
Evidence (PubMed): 7568038
Followed by: step 5, step 69, step 70, step 10, step 15, step 78

Step 5. Complex assembly
Equation: ZAP-70 (ZAP70) + TCR/CD3/MHC II/CD4/LCK {active} [integral to membrane] -> TCR/CD3/MHC II/CD4/LCK/ZAP-70 {active} [integral to membrane]
Catalysed by: B7 family/CD28 {active, form 2} [integral to membrane]
Where:
  TCR/CD3/MHC II/CD4/LCK/ZAP-70 {active} = complex of 2 CD3E {active, O4'-phospho-L-tyrosine at 188, O4'-phospho-L-tyrosine at 199}, ZAP-70 (ZAP70) {O4'-phospho-L-tyrosine at 292, O4'-phospho-L-tyrosine at 315, O4'-phospho-L-tyrosine at 319, O4'-phospho-L-tyrosine at 493}, CD3D {active, O4'-phospho-L-tyrosine at 149, O4'-phospho-L-tyrosine at 160}, CD4, peptide, TCR-alpha (TRAC), CD3G, 2 TCRz (CD247) {active, O4'-phospho-L-tyrosine at 72, O4'-phospho-L-tyrosine at 83, O4'-phospho-L-tyrosine at 111, O4'-phospho-L-tyrosine at 123, O4'-phospho-L-tyrosine at 142, O4'-phospho-L-tyrosine at 153}, TCR-beta (TRBC1), MHC II alpha (HLA-DRA), Lck {O4'-phospho-L-tyrosine at 394}, MHC II beta
Evidence (PubMed): 8176201, 8642247, 7509083, 10318843, 9692882
Followed by: step 67, step 38, step 6, step 60, step 17, step 75, step 40, step 13, step 63, step 16

Step 6. Complex assembly
Equation: CSK/PAG1 {active} -> PAG1 [plasma membrane] + CSK
Catalysed by: TCR/CD3/MHC II/CD4/LCK/ZAP-70 {active} [integral to membrane]
Where:
  CSK/PAG1 {active} = complex of CSK, PAG1 {O4'-phospho-L-tyrosine at 317}
Evidence (PubMed): 10790433
Followed by: step 7

Step 7. Complex assembly
Equation: PAG1 {active, O4'-phospho-L-tyrosine at 317} [plasma membrane] + CSK -> CSK/PAG1 {active}
Evidence (PubMed): 10790433
Followed by: step 11, step 6, step 8

Step 8.
Equation: Lck -> Lck {inactive, O4'-phospho-L-tyrosine at 505}
Catalysed by: CSK/PAG1 {active}
Evidence (PubMed): 1639064
Followed by: step 9

Step 9.
Equation: Lck {inactive, O4'-phospho-L-tyrosine at 505} -> Lck {active, O4'-phospho-L-tyrosine at 394}
Catalysed by: CD45 (PTPRC) [integral to membrane]
Evidence (PubMed): 2141684, 2548204
Followed by: step 74, step 10

Step 10. Complex assembly
Equation: TCR/CD3/MHC II/CD4 {active} [integral to membrane] + Lck {active, O4'-phospho-L-tyrosine at 394} -> TCR/CD3/MHC II/CD4/LCK {active} [integral to membrane]
Catalysed by: B7 family/CD28 {active, form 2} [integral to membrane]
Evidence (PubMed): 9924026, 8642247, 9677202, 12755691, 9692882, 2470098
Followed by: step 20, step 5, step 46, step 72, step 15, step 62, step 4

Step 11.
Equation: Fyn -> Fyn {inactive, O4'-phospho-L-tyrosine at 530}
Catalysed by: CSK/PAG1 {active}
Evidence (PubMed): 8700169
Followed by: step 12

Step 12.
Equation: Fyn {inactive, O4'-phospho-L-tyrosine at 530} -> Fyn {active, O4'-phospho-L-tyrosine at 420}
Catalysed by: CD45 (PTPRC) [integral to membrane]
Evidence (PubMed): 1464315
Followed by: step 73, step 14, step 13

Step 13. Transport with reaction
Equation: VAV1 [cytoplasm] -> VAV1 {active, O4'-phospho-L-tyrosine at 142, O4'-phospho-L-tyrosine at 160, O4'-phospho-L-tyrosine at 174} [plasma membrane]
Catalysed by: Fyn {active, O4'-phospho-L-tyrosine at 420} | TCR/CD3/MHC II/CD4/LCK/ZAP-70 {active} [integral to membrane]
Inhibited by: SHP2 (PTPN11)
Evidence (PubMed): 9822663, 9438848, 15933714
Followed by: step 61, step 19

Step 14. Complex assembly
Equation: Fyn {active, O4'-phospho-L-tyrosine at 420} + TCR/CD3/MHC II/CD4 {active} [integral to membrane] -> TCR/CD3/MHC II/CD4/Fyn {active, form 1} [integral to membrane]
Where:
  TCR/CD3/MHC II/CD4/Fyn {active, form 1} = complex of 2 CD3E {active, O4'-phospho-L-tyrosine at 188, O4'-phospho-L-tyrosine at 199}, CD3D {active, O4'-phospho-L-tyrosine at 149, O4'-phospho-L-tyrosine at 160}, peptide, CD4, TCR-alpha (TRAC), CD3G, TCR-beta (TRBC1), 2 TCRz (CD247) {active, O4'-phospho-L-tyrosine at 72, O4'-phospho-L-tyrosine at 83, O4'-phospho-L-tyrosine at 111, O4'-phospho-L-tyrosine at 123, O4'-phospho-L-tyrosine at 142, O4'-phospho-L-tyrosine at 153}, MHC II alpha (HLA-DRA), Fyn {O4'-phospho-L-tyrosine at 420}, MHC II beta
Evidence (PubMed): 2190221, 10209031

Step 15. Transport with reaction
Equation: ITK [cytoplasm] -> ITK {active, O4'-phospho-L-tyrosine at 180, O4'-phospho-L-tyrosine at 512} [plasma membrane]
Catalysed by: B7 family/CD28 {active, form 2} [integral to membrane] | TCR/CD3/MHC II/CD4/LCK {active} [integral to membrane]
Evidence (PubMed): 7568038, 9312162, 8636141, 7524075, 12842872, 11250890
Followed by: step 33, step 16

Step 16.
Equation: LAT -> LAT {active, O4'-phospho-L-tyrosine at 36, O4'-phospho-L-tyrosine at 45, O4'-phospho-L-tyrosine at 64, O4'-phospho-L-tyrosine at 70, O4'-phospho-L-tyrosine at 110, O4'-phospho-L-tyrosine at 127, O4'-phospho-L-tyrosine at 132, O4'-phospho-L-tyrosine at 171, O4'-phospho-L-tyrosine at 191, O4'-phospho-L-tyrosine at 226}
Catalysed by: TCR/CD3/MHC II/CD4/LCK/ZAP-70 {active} [integral to membrane] | ITK {active, O4'-phospho-L-tyrosine at 180, O4'-phospho-L-tyrosine at 512} [plasma membrane]
Evidence (PubMed): 11368773, 12186560, 9489702
Followed by: step 18

Step 17.
Equation: GRAP2/SLP76 -> GRAP2/SLP76 {active}
Takes place in: integral to membrane
Catalysed by: TCR/CD3/MHC II/CD4/LCK/ZAP-70 {active}
Where:
  GRAP2/SLP76 = complex of SLP76 (LCP2), GRAP2
  GRAP2/SLP76 {active} = complex of SLP76 (LCP2) {O4'-phospho-L-tyrosine at 113, O4'-phospho-L-tyrosine at 128, O4'-phospho-L-tyrosine at 145}, GRAP2
Evidence (PubMed): 8702662, 8892604
Followed by: step 18

Step 18. Complex assembly
Equation: GRAP2/SLP76 {active} [integral to membrane] + LAT {active, O4'-phospho-L-tyrosine at 36, O4'-phospho-L-tyrosine at 45, O4'-phospho-L-tyrosine at 64, O4'-phospho-L-tyrosine at 70, O4'-phospho-L-tyrosine at 110, O4'-phospho-L-tyrosine at 127, O4'-phospho-L-tyrosine at 132, O4'-phospho-L-tyrosine at 171, O4'-phospho-L-tyrosine at 191, O4'-phospho-L-tyrosine at 226} -> LAT/GRAP2/SLP76 {active} [integral to membrane]
Where:
  LAT/GRAP2/SLP76 {active} = complex of SLP76 (LCP2) {O4'-phospho-L-tyrosine at 113, O4'-phospho-L-tyrosine at 128, O4'-phospho-L-tyrosine at 145}, LAT {O4'-phospho-L-tyrosine at 36, O4'-phospho-L-tyrosine at 45, O4'-phospho-L-tyrosine at 64, O4'-phospho-L-tyrosine at 70, O4'-phospho-L-tyrosine at 110, O4'-phospho-L-tyrosine at 127, O4'-phospho-L-tyrosine at 132, O4'-phospho-L-tyrosine at 171, O4'-phospho-L-tyrosine at 191, O4'-phospho-L-tyrosine at 226}, GRAP2
Evidence (PubMed): 10224278, 10209041, 10021361
Followed by: step 38, step 83, step 19

Step 19. Complex assembly
Equation: LAT/GRAP2/SLP76 {active} [integral to membrane] + VAV1 {active, O4'-phospho-L-tyrosine at 142, O4'-phospho-L-tyrosine at 160, O4'-phospho-L-tyrosine at 174} [plasma membrane] -> LAT/GRAP2/SLP76/VAV1 {active} [integral to membrane]
Where:
  LAT/GRAP2/SLP76/VAV1 {active} = complex of SLP76 (LCP2) {O4'-phospho-L-tyrosine at 113, O4'-phospho-L-tyrosine at 128, O4'-phospho-L-tyrosine at 145}, LAT {O4'-phospho-L-tyrosine at 36, O4'-phospho-L-tyrosine at 45, O4'-phospho-L-tyrosine at 64, O4'-phospho-L-tyrosine at 70, O4'-phospho-L-tyrosine at 110, O4'-phospho-L-tyrosine at 127, O4'-phospho-L-tyrosine at 132, O4'-phospho-L-tyrosine at 171, O4'-phospho-L-tyrosine at 191, O4'-phospho-L-tyrosine at 226}, VAV1 {O4'-phospho-L-tyrosine at 142, O4'-phospho-L-tyrosine at 160, O4'-phospho-L-tyrosine at 174}, GRAP2
Evidence (PubMed): 8673706
Followed by: step 35, step 20, step 33

Step 20. Complex assembly
Equation: PI3K Class IA (PIK3CA) + LAT/GRAP2/SLP76/VAV1 {active} [integral to membrane] -> LAT/GRAP2/SLP76/VAV1/PI3K Class IA {active} [integral to membrane]
Catalysed by: TCR/CD3/MHC II/CD4/LCK {active} [integral to membrane]
Where:
  LAT/GRAP2/SLP76/VAV1/PI3K Class IA {active} = complex of SLP76 (LCP2) {O4'-phospho-L-tyrosine at 113, O4'-phospho-L-tyrosine at 128, O4'-phospho-L-tyrosine at 145}, LAT {O4'-phospho-L-tyrosine at 36, O4'-phospho-L-tyrosine at 45, O4'-phospho-L-tyrosine at 64, O4'-phospho-L-tyrosine at 70, O4'-phospho-L-tyrosine at 110, O4'-phospho-L-tyrosine at 127, O4'-phospho-L-tyrosine at 132, O4'-phospho-L-tyrosine at 171, O4'-phospho-L-tyrosine at 191, O4'-phospho-L-tyrosine at 226}, VAV1 {O4'-phospho-L-tyrosine at 142, O4'-phospho-L-tyrosine at 160, O4'-phospho-L-tyrosine at 174}, PI3K Class IA (PIK3CA), GRAP2
Evidence (PubMed): 11994416, 7544353, 8246987, 9489702, 8195151
Followed by: step 21

Step 21.
Equation: PI-4-5-P2 -> PI-3-4-5-P3
Takes place in: plasma membrane
Catalysed by: LAT/GRAP2/SLP76/VAV1/PI3K Class IA {active} [integral to membrane]
Evidence (PubMed): 12421919
Followed by: step 23, step 32, step 22, step 28

Step 22.
Equation: PI-3-4-5-P3 -> PI-4-5-P2
Takes place in: plasma membrane
Catalysed by: PTEN [cytoplasm]
Evidence (PubMed): 12421919
Followed by: step 21, step 42

Step 23. Transport with reaction
Equation: PDK1 (PDPK1) [cytoplasm] -> PDK1 (PDPK1) {active} [plasma membrane]
Catalysed by: PI-3-4-5-P3 [plasma membrane]
Evidence (PubMed): 9637919
Followed by: step 24, step 51, step 28

Step 24. Complex assembly
Equation: CARD11 + PDK1 (PDPK1) {active} [plasma membrane] + BCL10 + MALT1 -> PDK1/CARD11/BCL10/MALT1 {active}
Where:
  PDK1/CARD11/BCL10/MALT1 {active} = complex of CARD11, MALT1, BCL10, PDK1 (PDPK1)
Evidence (PubMed): 15802604
Followed by: step 25

Step 25. Complex assembly
Equation: PDK1/CARD11/BCL10/MALT1 {active} + TRAF6 -> PDK1/CARD11/BCL10/MALT1/TRAF6 {active}
Where:
  PDK1/CARD11/BCL10/MALT1/TRAF6 {active} = complex of CARD11, MALT1, TRAF6, BCL10, PDK1 (PDPK1)
Evidence (PubMed): 15125833
Followed by: step 26

Step 26.
Equation: NEMO (IKBKG) -> NEMO (IKBKG) {ubiquitinylated lysine at 399}
Takes place in: cytoplasm
Catalysed by: PDK1/CARD11/BCL10/MALT1/TRAF6 {active}
Inhibited by: GAB2 {active} [plasma membrane]
Evidence (PubMed): 15125833, 16365455
Followed by: step 27

Step 27.
Inputs: NEMO (IKBKG) {ubiquitinylated lysine at 399}
Takes place in: cytoplasm

Step 28. Transport with reaction
Equation: Akt1 [cytoplasm] -> Akt1 {active, O-phospho-L-threonine at 308, O-phospho-L-serine at 473, O4'-phospho-L-tyrosine at 474} [plasma membrane]
Catalysed by: PDK1 (PDPK1) {active} [plasma membrane] | PI-3-4-5-P3 [plasma membrane]
Evidence (PubMed): 9094314
Followed by: step 29

Step 29. Complex assembly
Equation: Akt1 {active, O-phospho-L-threonine at 308, O-phospho-L-serine at 473, O4'-phospho-L-tyrosine at 474} [plasma membrane] + COT (MAP3K8) [cytoplasm] -> COT/AKT1 {active} [plasma membrane]
Where:
  COT/AKT1 {active} = complex of Akt1 {O-phospho-L-threonine at 308, O-phospho-L-serine at 473, O-phospho-L-serine at 474}, COT (MAP3K8) {O-phospho-L-serine at 400, O-phospho-L-serine at 413}
Evidence (PubMed): 12138205
Followed by: step 30

Step 30.
Equation: NIK (MAP3K14) -> NIK (MAP3K14) {active}
Takes place in: cytoplasm
Catalysed by: COT/AKT1 {active} [plasma membrane]
Evidence (PubMed): 10072079
Followed by: step 31

Step 31.
Inputs: NIK (MAP3K14) {active}
Takes place in: cytoplasm

Step 32.
Equation: PI-3-4-5-P3 -> PI-3-4-P2
Takes place in: plasma membrane
Catalysed by: SHIP
Evidence (PubMed): 7556092

Step 33. Complex assembly
Equation: ITK {active, O4'-phospho-L-tyrosine at 180, O4'-phospho-L-tyrosine at 512} [plasma membrane] + LAT/GRAP2/SLP76/VAV1 {active} [integral to membrane] -> LAT/GRAP2/SLP76/VAV1/ITK {active} [integral to membrane]
Where:
  LAT/GRAP2/SLP76/VAV1/ITK {active} = complex of SLP76 (LCP2) {O4'-phospho-L-tyrosine at 113, O4'-phospho-L-tyrosine at 128, O4'-phospho-L-tyrosine at 145}, LAT {O4'-phospho-L-tyrosine at 36, O4'-phospho-L-tyrosine at 45, O4'-phospho-L-tyrosine at 64, O4'-phospho-L-tyrosine at 70, O4'-phospho-L-tyrosine at 110, O4'-phospho-L-tyrosine at 127, O4'-phospho-L-tyrosine at 132, O4'-phospho-L-tyrosine at 171, O4'-phospho-L-tyrosine at 191, O4'-phospho-L-tyrosine at 226}, VAV1 {O4'-phospho-L-tyrosine at 142, O4'-phospho-L-tyrosine at 160, O4'-phospho-L-tyrosine at 174}, ITK {O4'-phospho-L-tyrosine at 180, O4'-phospho-L-tyrosine at 512}, GRAP2
Evidence (PubMed): 10506192, 10556826, 10861059
Followed by: step 34

Step 34. Complex assembly
Equation: LAT/GRAP2/SLP76/VAV1/ITK {active} [integral to membrane] + PLCgamma1 (PLCG1) {inactive} [cytoplasm] -> LAT/GRAP2/SLP76/VAV1/ITK/PLCgamma1 {active} [integral to membrane]
Where:
  LAT/GRAP2/SLP76/VAV1/ITK/PLCgamma1 {active} = complex of SLP76 (LCP2) {O4'-phospho-L-tyrosine at 113, O4'-phospho-L-tyrosine at 128, O4'-phospho-L-tyrosine at 145}, PLCgamma1 (PLCG1) {O4'-phospho-L-tyrosine at 775, O4'-phospho-L-tyrosine at 783}, LAT {O4'-phospho-L-tyrosine at 36, O4'-phospho-L-tyrosine at 45, O4'-phospho-L-tyrosine at 64, O4'-phospho-L-tyrosine at 70, O4'-phospho-L-tyrosine at 110, O4'-phospho-L-tyrosine at 127, O4'-phospho-L-tyrosine at 132, O4'-phospho-L-tyrosine at 171, O4'-phospho-L-tyrosine at 191, O4'-phospho-L-tyrosine at 226}, VAV1 {O4'-phospho-L-tyrosine at 142, O4'-phospho-L-tyrosine at 160, O4'-phospho-L-tyrosine at 174}, ITK {O4'-phospho-L-tyrosine at 180, O4'-phospho-L-tyrosine at 512}, GRAP2
Evidence (PubMed): 9665884, 15879121, 11390650, 10811803, 9489702
Followed by: step 41, step 42

Step 35. Complex assembly
Equation: NCK1 [cytoplasm] + LAT/GRAP2/SLP76/VAV1 {active} [integral to membrane] -> LAT/GRAP2/SLP76/VAV1/NCK1 {active} [integral to membrane]
Where:
  LAT/GRAP2/SLP76/VAV1/NCK1 {active} = complex of SLP76 (LCP2) {O4'-phospho-L-tyrosine at 113, O4'-phospho-L-tyrosine at 128, O4'-phospho-L-tyrosine at 145}, LAT {O4'-phospho-L-tyrosine at 36, O4'-phospho-L-tyrosine at 45, O4'-phospho-L-tyrosine at 64, O4'-phospho-L-tyrosine at 70, O4'-phospho-L-tyrosine at 110, O4'-phospho-L-tyrosine at 127, O4'-phospho-L-tyrosine at 132, O4'-phospho-L-tyrosine at 171, O4'-phospho-L-tyrosine at 191, O4'-phospho-L-tyrosine at 226}, VAV1 {O4'-phospho-L-tyrosine at 142, O4'-phospho-L-tyrosine at 160, O4'-phospho-L-tyrosine at 174}, NCK1, GRAP2
Evidence (PubMed): 10229072
Followed by: step 37, step 36

Step 36. Transport
Equation: WASP [cytoplasm] -> WASP [plasma membrane]
Catalysed by: LAT/GRAP2/SLP76/VAV1/NCK1 {active} [integral to membrane]
Evidence (PubMed): 12874226
Followed by: step 37

Step 37. Complex assembly
Equation: WASP [plasma membrane] + GTP + CDC42/GDP {inactive} [plasma membrane] -> GDP + CDC42/GTP/WASP {active} [plasma membrane]
Catalysed by: LAT/GRAP2/SLP76/VAV1/NCK1 {active} [integral to membrane]
Where:
  CDC42/GDP {inactive} = complex of CDC42, GDP
  CDC42/GTP/WASP {active} = complex of GTP, CDC42, WASP
Evidence (PubMed): 8805223, 12874226, 8990121
Followed by: actin polymerization or depolymerization

Step 38. Complex assembly
Equation: LAT/GRAP2/SLP76 {active} [integral to membrane] + HPK1 (MAP4K1) -> LAT/GRAP2/SLP76/HPK1 {active} [integral to membrane]
Catalysed by: TCR/CD3/MHC II/CD4/LCK/ZAP-70 {active} [integral to membrane]
Where:
  LAT/GRAP2/SLP76/HPK1 {active} = complex of SLP76 (LCP2) {O4'-phospho-L-tyrosine at 113, O4'-phospho-L-tyrosine at 128, O4'-phospho-L-tyrosine at 145}, HPK1 (MAP4K1) {O4'-phospho-L-tyrosine at 381}, LAT {O4'-phospho-L-tyrosine at 36, O4'-phospho-L-tyrosine at 45, O4'-phospho-L-tyrosine at 64, O4'-phospho-L-tyrosine at 70, O4'-phospho-L-tyrosine at 110, O4'-phospho-L-tyrosine at 127, O4'-phospho-L-tyrosine at 132, O4'-phospho-L-tyrosine at 171, O4'-phospho-L-tyrosine at 191, O4'-phospho-L-tyrosine at 226}, GRAP2
Evidence (PubMed): 10903746
Followed by: step 39

Step 39. Complex assembly
Inputs: LAT/GRAP2/SLP76/HPK1 {active}
Takes place in: integral to membrane

Step 40.
Equation: Cbl -> Cbl {active, O4'-phospho-L-tyrosine at 674, O4'-phospho-L-tyrosine at 700, O4'-phospho-L-tyrosine at 731, O4'-phospho-L-tyrosine at 735, O4'-phospho-L-tyrosine at 774}
Takes place in: cytoplasm
Catalysed by: TCR/CD3/MHC II/CD4/LCK/ZAP-70 {active} [integral to membrane]
Evidence (PubMed): 8083187
Followed by: step 60, step 41, step 61, step 62

Step 41. Complex assembly
Equation: LAT/GRAP2/SLP76/VAV1/ITK/PLCgamma1 {active} [integral to membrane] + Cbl {active, O4'-phospho-L-tyrosine at 674, O4'-phospho-L-tyrosine at 700, O4'-phospho-L-tyrosine at 731, O4'-phospho-L-tyrosine at 735, O4'-phospho-L-tyrosine at 774} [cytoplasm] -> LAT/GRAP2/SLP76/VAV1/ITK/PLCgamma1/CBL {inactive} [integral to membrane]
Where:
  LAT/GRAP2/SLP76/VAV1/ITK/PLCgamma1/CBL {inactive} = complex of SLP76 (LCP2) {O4'-phospho-L-tyrosine at 113, O4'-phospho-L-tyrosine at 128, O4'-phospho-L-tyrosine at 145}, CBL, PLCgamma1 (PLCG1) {O4'-phospho-L-tyrosine at 775, O4'-phospho-L-tyrosine at 783}, LAT {O4'-phospho-L-tyrosine at 36, O4'-phospho-L-tyrosine at 45, O4'-phospho-L-tyrosine at 64, O4'-phospho-L-tyrosine at 70, O4'-phospho-L-tyrosine at 110, O4'-phospho-L-tyrosine at 127, O4'-phospho-L-tyrosine at 132, O4'-phospho-L-tyrosine at 171, O4'-phospho-L-tyrosine at 191, O4'-phospho-L-tyrosine at 226}, VAV1 {O4'-phospho-L-tyrosine at 142, O4'-phospho-L-tyrosine at 160, O4'-phospho-L-tyrosine at 174}, ITK {O4'-phospho-L-tyrosine at 180, O4'-phospho-L-tyrosine at 512}, GRAP2
Evidence (PubMed): 12941616
Followed by: step 42

Step 42.
Equation: PI-4-5-P2 [plasma membrane] -> IP3 + DAG
Catalysed by: LAT/GRAP2/SLP76/VAV1/ITK/PLCgamma1 {active} [integral to membrane]
Inhibited by: LAT/GRAP2/SLP76/VAV1/ITK/PLCgamma1/CBL {inactive} [integral to membrane]
Evidence (PubMed): 10745081
Followed by: step 43, step 53, step 55, step 46, step 47, step 59, step 57

Step 43. Transport with reaction
Equation: CalDAG-GEFI (RASGRP2) [cytoplasm] -> CalDAG-GEFI (RASGRP2) {active} [membrane]
Catalysed by: Ca2+ [cytoplasm] | DAG
Evidence (PubMed): 14702343, 10918068
Followed by: step 44

Step 44.
Equation: RAP1A/GDP {inactive} + GTP -> RAP1A/GTP {active} + GDP
Catalysed by: CalDAG-GEFI (RASGRP2) {active} [membrane]
Where:
  RAP1A/GDP {inactive} = complex of RAP1A, GDP
  RAP1A/GTP {active} = complex of RAP1A, GTP
Evidence (PubMed): 14702343
Followed by: step 45

Step 45. Complex assembly
Equation: RAPL (RASSF5) + RAP1A/GTP {active} -> RAP1A/GTP/RAPL {active}
Where:
  RAP1A/GTP/RAPL {active} = complex of RAPL (RASSF5), RAP1A, GTP
Evidence (PubMed): 12845325
Followed by: integrin-mediated signaling pathway

Step 46. Transport with reaction
Equation: PKC theta (PRKCQ) [cytoplasm] -> PKC theta (PRKCQ) {active, O4'-phospho-L-tyrosine at 90} [plasma membrane]
Catalysed by: TCR/CD3/MHC II/CD4/LCK {active} [integral to membrane] | DAG
Evidence (PubMed): 3919143, 12738795, 10652356, 11376344
Followed by: step 49, step 47, step 51

Step 47. Transport with reaction
Equation: RASGRP1 [cytoplasm] -> RASGRP1 {active, O-phospho-L-threonine at 184} [plasma membrane]
Catalysed by: PKC theta (PRKCQ) {active, O4'-phospho-L-tyrosine at 90} [plasma membrane] | DAG
Evidence (PubMed): 9819387, 15899849
Followed by: step 48

Step 48.
Equation: RAS family/GDP {inactive} [plasma membrane] + GTP -> GDP + RAS family/GDP {active} [plasma membrane]
Catalysed by: RASGRP1 {active, O-phospho-L-threonine at 184} [plasma membrane]
Where:
  RAS family/GDP {inactive} = complex of GDP, RAS family
  RAS family = any of H-RAS isoform 2 (HRAS), K-RAS isoform 2A (KRAS), H-RAS isoform 1 (HRAS), K-RAS isoform 2B (KRAS), N-RAS (NRAS)
  RAS family/GDP {active} = complex of RAS family, GTP
Evidence (PubMed): 10807788
Followed by: step 66

Step 49. Complex assembly
Equation: FLNA + PKC theta (PRKCQ) {active, O4'-phospho-L-tyrosine at 90} [plasma membrane] -> PKC theta/FLNA
Where:
  PKC theta/FLNA = complex of FLNA, PKC theta (PRKCQ) {O4'-phospho-L-tyrosine at 90}
Evidence (PubMed): 16849481
Followed by: step 52, step 50

Step 50. Transport
Equation: Ca2+ [extracellular region] -> Ca2+ [cytoplasm]
Catalysed by: PKC theta/FLNA
Evidence (PubMed): 16849481

Step 51. Complex assembly
Equation: PDK1 (PDPK1) {active} + PKC theta (PRKCQ) {active, O4'-phospho-L-tyrosine at 90} -> PDK1/PKC theta {active, form 2}
Takes place in: plasma membrane
Where:
  PDK1/PKC theta {active, form 2} = complex of PKC theta (PRKCQ) {O4'-phospho-L-tyrosine at 90, O-phospho-L-threonine at 538}, PDK1 (PDPK1)
Evidence (PubMed): 15802604
Followed by: step 52

Step 52.
Equation: IKK complex {form 3} -> IKK complex {active, form 1}
Takes place in: cytoplasm
Catalysed by: PDK1/PKC theta {active, form 2} [plasma membrane] | PKC theta/FLNA
Where:
  IKK complex {form 3} = complex of NEMO (IKBKG) {O-phospho-L-serine at 85, ubiquitinylated lysine at 277, ubiquitinylated lysine at 309}, IKK alpha (CHUK), IKK beta (IKBKB)
  IKK complex {active, form 1} = complex of NEMO (IKBKG) {O-phospho-L-serine at 85, ubiquitinylated lysine at 277, ubiquitinylated lysine at 309}, IKK alpha (CHUK), IKK beta (IKBKB)
Evidence (PubMed): 15802604, 15536066, 16849481, 11120819

Step 53. Transport with reaction
Equation: PKC beta (PRKCB) [cytoplasm] -> PKC beta (PRKCB) {active} [plasma membrane]
Catalysed by: DAG
Followed by: step 54

Step 54.
Equation: IKK complex {form 3} -> IKK complex {active, form 1}
Takes place in: cytoplasm
Catalysed by: PKC beta (PRKCB) {active} [plasma membrane]
Evidence (PubMed): 12917261

Step 55. Transport with reaction
Equation: PKC alpha (PRKCA) [cytoplasm] -> PKC alpha (PRKCA) {active} [plasma membrane]
Catalysed by: DAG
Followed by: step 56

Step 56.
Equation: IKK complex {form 3} -> IKK complex {active, form 1}
Takes place in: cytoplasm
Catalysed by: PKC alpha (PRKCA) {active} [plasma membrane]
Evidence (PubMed): 12917261

Step 57. Transport with reaction
Equation: PKC epsilon (PRKCE) [cytoplasm] -> PKC epsilon (PRKCE) {active} [plasma membrane]
Catalysed by: DAG
Followed by: step 58

Step 58.
Equation: IKK complex {form 3} -> IKK complex {active, form 1}
Takes place in: cytoplasm
Catalysed by: PKC epsilon (PRKCE) {active} [plasma membrane]
Evidence (PubMed): 11175263

Step 59. Transport
Equation: Ca2+ -> Ca2+ [cytoplasm]
Catalysed by: IP3
Evidence (PubMed): 3919143

Step 60. Complex assembly
Equation: SLAP-2 (SLA2) + Cbl {active, O4'-phospho-L-tyrosine at 674, O4'-phospho-L-tyrosine at 700, O4'-phospho-L-tyrosine at 731, O4'-phospho-L-tyrosine at 735, O4'-phospho-L-tyrosine at 774} [cytoplasm] + TCR/CD3/MHC II/CD4/LCK/ZAP-70 {active} [integral to membrane] -> TCR/CD3/MHC II/CD4/LCK/ZAP-70/CBL/SLAP-2/Ubiquitin {inactive} [integral to membrane]
Where:
  TCR/CD3/MHC II/CD4/LCK/ZAP-70/CBL/SLAP-2/Ubiquitin {inactive} = complex of 2 CD3E {active, O4'-phospho-L-tyrosine at 188, O4'-phospho-L-tyrosine at 199}, SLAP-2 (SLA2), ZAP-70 (ZAP70) {O4'-phospho-L-tyrosine at 292, O4'-phospho-L-tyrosine at 315, O4'-phospho-L-tyrosine at 319, O4'-phospho-L-tyrosine at 493}, CD3D {active, O4'-phospho-L-tyrosine at 149, O4'-phospho-L-tyrosine at 160}, CD4, peptide, TCR-alpha (TRAC), 2 TCRz (CD247) {active, ubiquitinylated lysine, O4'-phospho-L-tyrosine at 72, O4'-phospho-L-tyrosine at 83, O4'-phospho-L-tyrosine at 111, O4'-phospho-L-tyrosine at 123, O4'-phospho-L-tyrosine at 142, O4'-phospho-L-tyrosine at 153}, CD3G, TCR-beta (TRBC1), MHC II alpha (HLA-DRA), Lck {O4'-phospho-L-tyrosine at 394}, Cbl {O4'-phospho-L-tyrosine at 674, O4'-phospho-L-tyrosine at 700, O4'-phospho-L-tyrosine at 731, O4'-phospho-L-tyrosine at 735, O4'-phospho-L-tyrosine at 774}, MHC II beta
Evidence (PubMed): 12024036, 11353765
Followed by: proteasomal ubiquitin-dependent protein catabolic process

Step 61. Complex assembly
Equation: VAV1 {active, O4'-phospho-L-tyrosine at 142, O4'-phospho-L-tyrosine at 160, O4'-phospho-L-tyrosine at 174} [plasma membrane] + Cbl {active, O4'-phospho-L-tyrosine at 674, O4'-phospho-L-tyrosine at 700, O4'-phospho-L-tyrosine at 731, O4'-phospho-L-tyrosine at 735, O4'-phospho-L-tyrosine at 774} [cytoplasm] -> VAV1/CBL/Ubiquitin {inactive}
Where:
  VAV1/CBL/Ubiquitin {inactive} = complex of Cbl {O4'-phospho-L-tyrosine at 674, O4'-phospho-L-tyrosine at 700, O4'-phospho-L-tyrosine at 731, O4'-phospho-L-tyrosine at 735, O4'-phospho-L-tyrosine at 774}, VAV1 {ubiquitinylated lysine, O4'-phospho-L-tyrosine at 142, O4'-phospho-L-tyrosine at 160, O4'-phospho-L-tyrosine at 174}
Evidence (PubMed): 12881521
Followed by: proteasomal ubiquitin-dependent protein catabolic process

Step 62. Complex assembly
Equation: TCR/CD3/MHC II/CD4/LCK {active} [integral to membrane] + Cbl {active, O4'-phospho-L-tyrosine at 674, O4'-phospho-L-tyrosine at 700, O4'-phospho-L-tyrosine at 731, O4'-phospho-L-tyrosine at 735, O4'-phospho-L-tyrosine at 774} [cytoplasm] -> TCR/CD3/MHC II/CD4/LCK/CBL/Ubiquitin {inactive} [integral to membrane]
Where:
  TCR/CD3/MHC II/CD4/LCK/CBL/Ubiquitin {inactive} = complex of 2 CD3E {active, O4'-phospho-L-tyrosine at 188, O4'-phospho-L-tyrosine at 199}, CD3D {active, O4'-phospho-L-tyrosine at 149, O4'-phospho-L-tyrosine at 160}, peptide, CD4, TCR-alpha (TRAC), CD3G, TCR-beta (TRBC1), 2 TCRz (CD247) {active, O4'-phospho-L-tyrosine at 72, O4'-phospho-L-tyrosine at 83, O4'-phospho-L-tyrosine at 111, O4'-phospho-L-tyrosine at 123, O4'-phospho-L-tyrosine at 142, O4'-phospho-L-tyrosine at 153}, Lck {ubiquitinylated lysine, O4'-phospho-L-tyrosine at 394}, MHC II alpha (HLA-DRA), Cbl {O4'-phospho-L-tyrosine at 674, O4'-phospho-L-tyrosine at 700, O4'-phospho-L-tyrosine at 731, O4'-phospho-L-tyrosine at 735, O4'-phospho-L-tyrosine at 774}, MHC II beta
Evidence (PubMed): 11904433
Followed by: proteasomal ubiquitin-dependent protein catabolic process

Step 63.
Equation: SHC (SHC1) -> SHC (SHC1) {active, O4'-phospho-L-tyrosine at 239, O4'-phospho-L-tyrosine at 240, O4'-phospho-L-tyrosine at 317}
Takes place in: cytoplasm
Catalysed by: TCR/CD3/MHC II/CD4/LCK/ZAP-70 {active} [integral to membrane]
Evidence (PubMed): 9710204
Followed by: step 64

Step 64. Complex assembly
Equation: SHC (SHC1) {active, O4'-phospho-L-tyrosine at 239, O4'-phospho-L-tyrosine at 240, O4'-phospho-L-tyrosine at 317} [cytoplasm] + GRB2/SOS1 {form 1} -> GRB2/SOS1/SHC {active}
Where:
  GRB2/SOS1 {form 1} = complex of Grb2, SOS1
  GRB2/SOS1/SHC {active} = complex of SHC (SHC1) {O4'-phospho-L-tyrosine at 239, O4'-phospho-L-tyrosine at 240, O4'-phospho-L-tyrosine at 317}, SOS1, Grb2
Evidence (PubMed): 8084588, 8479536
Followed by: step 65

Step 65.
Equation: RAS family/GDP {inactive} [plasma membrane] + GTP -> GDP + RAS family/GDP {active} [plasma membrane]
Catalysed by: GRB2/SOS1/SHC {active}
Inhibited by: GAB2 {active} [plasma membrane]
Evidence (PubMed): 8479536, 16365455
Followed by: step 66

Step 66. Complex assembly
Inputs: RAS family/GDP {active}
Takes place in: plasma membrane

Step 67.
Equation: HIP-55 (DBNL) -> HIP-55 (DBNL) {active, O4'-phospho-L-tyrosine at 334, O4'-phospho-L-tyrosine at 344}
Catalysed by: TCR/CD3/MHC II/CD4/LCK/ZAP-70 {active} [integral to membrane]
Evidence (PubMed): 14557276
Followed by: step 68

Step 68.
Inputs: HIP-55 (DBNL) {active, O4'-phospho-L-tyrosine at 334, O4'-phospho-L-tyrosine at 344}

Step 69.
Equation: PI3K Class IA (PIK3CA) -> PI3K Class IA (PIK3CA) {active} [plasma membrane]
Catalysed by: B7 family/CD28 {active, form 2} [integral to membrane]
Evidence (PubMed): 7568038, 8183372, 7509360, 8146197, 8164687
Followed by: step 71

Step 70.
Equation: GAB2 -> GAB2 {active, O4'-phospho-L-tyrosine}
Takes place in: plasma membrane
Catalysed by: B7 family/CD28 {active, form 2} [integral to membrane]
Evidence (PubMed): 16365455
Followed by: step 71

Step 71. Complex assembly
Equation: SHP2 (PTPN11) + PI3K Class IA (PIK3CA) {active} [plasma membrane] + GAB2 {active, O4'-phospho-L-tyrosine} [plasma membrane] -> GAB2/PI3K Class IA/SHP2
Where:
  GAB2/PI3K Class IA/SHP2 = complex of PI3K Class IA (PIK3CA) {active}, GAB2 {O4'-phospho-L-tyrosine}, SHP2 (PTPN11)
Evidence (PubMed): 16365455

Step 72.
Equation: SHP1 (PTPN6) -> SHP1 (PTPN6) {active, O4'-phospho-L-tyrosine at 536, O4'-phospho-L-tyrosine at 564}
Catalysed by: TCR/CD3/MHC II/CD4/LCK {active} [integral to membrane]
Evidence (PubMed): 8114715
Followed by: step 73, step 74, step 77

Step 73.
Equation: Fyn {active, O4'-phospho-L-tyrosine at 420} -> Fyn {inactive}
Catalysed by: SHP1 (PTPN6) {active, O4'-phospho-L-tyrosine at 536, O4'-phospho-L-tyrosine at 564}
Evidence (PubMed): 8790380

Step 74.
Equation: Lck {active, O4'-phospho-L-tyrosine at 394} -> Lck {inactive}
Catalysed by: SHP1 (PTPN6) {active, O4'-phospho-L-tyrosine at 536, O4'-phospho-L-tyrosine at 564}
Evidence (PubMed): 8790380

Step 75. Complex assembly
Equation: 3BP2 (SH3BP2) + TCR/CD3/MHC II/CD4/LCK/ZAP-70 {active} [integral to membrane] -> TCR/CD3/MHC II/CD4/LCK/ZAP-70/3BP2 {active, form 1} [integral to membrane]
Where:
  TCR/CD3/MHC II/CD4/LCK/ZAP-70/3BP2 {active, form 1} = complex of 2 CD3E {active, O4'-phospho-L-tyrosine at 188, O4'-phospho-L-tyrosine at 199}, ZAP-70 (ZAP70) {O4'-phospho-L-tyrosine at 292, O4'-phospho-L-tyrosine at 315, O4'-phospho-L-tyrosine at 319, O4'-phospho-L-tyrosine at 493}, CD3D {active, O4'-phospho-L-tyrosine at 149, O4'-phospho-L-tyrosine at 160}, CD4, peptide, TCR-alpha (TRAC), CD3G, 2 TCRz (CD247) {active, O4'-phospho-L-tyrosine at 72, O4'-phospho-L-tyrosine at 83, O4'-phospho-L-tyrosine at 111, O4'-phospho-L-tyrosine at 123, O4'-phospho-L-tyrosine at 142, O4'-phospho-L-tyrosine at 153}, TCR-beta (TRBC1), 3BP2 (SH3BP2) {O4'-phospho-L-tyrosine at 448}, MHC II alpha (HLA-DRA), Lck {O4'-phospho-L-tyrosine at 394}, MHC II beta
Evidence (PubMed): 9846481
Followed by: step 76, step 77

Step 76. Transport
Equation: Ca2+ [extracellular region] -> Ca2+ [cytoplasm]
Catalysed by: TCR/CD3/MHC II/CD4/LCK/ZAP-70/3BP2 {active, form 1} [integral to membrane]
Evidence (PubMed): 9846481

Step 77.
Equation: TCR/CD3/MHC II/CD4/LCK/ZAP-70/3BP2 {active, form 1} -> TCR/CD3/MHC II/CD4/LCK/ZAP-70/3BP2 {active, form 2}
Takes place in: integral to membrane
Catalysed by: SHP1 (PTPN6) {active, O4'-phospho-L-tyrosine at 536, O4'-phospho-L-tyrosine at 564}
Where:
  TCR/CD3/MHC II/CD4/LCK/ZAP-70/3BP2 {active, form 2} = complex of 2 CD3E {active, O4'-phospho-L-tyrosine at 188, O4'-phospho-L-tyrosine at 199}, 3BP2 (SH3BP2) {inactive}, ZAP-70 (ZAP70) {O4'-phospho-L-tyrosine at 292, O4'-phospho-L-tyrosine at 315, O4'-phospho-L-tyrosine at 319, O4'-phospho-L-tyrosine at 493}, CD3D {active, O4'-phospho-L-tyrosine at 149, O4'-phospho-L-tyrosine at 160}, CD4, peptide, TCR-alpha (TRAC), CD3G, 2 TCRz (CD247) {active, O4'-phospho-L-tyrosine at 72, O4'-phospho-L-tyrosine at 83, O4'-phospho-L-tyrosine at 111, O4'-phospho-L-tyrosine at 123, O4'-phospho-L-tyrosine at 142, O4'-phospho-L-tyrosine at 153}, TCR-beta (TRBC1), MHC II alpha (HLA-DRA), Lck {O4'-phospho-L-tyrosine at 394}, MHC II beta
Evidence (PubMed): 16649996

Step 78. Complex assembly
Equation: PKC theta (PRKCQ) {O4'-phospho-L-tyrosine at 90} [plasma membrane] + SPAK (STK39) -> PKC theta/SPAK {active}
Catalysed by: B7 family/CD28 {active, form 2} [integral to membrane]
Where:
  PKC theta/SPAK {active} = complex of SPAK (STK39) {O-phospho-L-serine at 311}, PKC theta (PRKCQ) {O4'-phospho-L-tyrosine at 90}
Evidence (PubMed): 14988727

Step 79. Transport with reaction
Equation: STIM1 [intracellular] -> STIM1 {active} [plasma membrane]
Inhibited by: Ca2+
Evidence (PubMed): 16005298
Followed by: step 80

Step 80.
Equation: ORAI1 -> ORAI1 {active}
Takes place in: plasma membrane
Catalysed by: STIM1 {active}
Evidence (PubMed): 16906149
Followed by: step 81

Step 81. Transport
Equation: Ca2+ [extracellular region] -> Ca2+ [cytoplasm]
Catalysed by: ORAI1 {active} [plasma membrane]
Evidence (PubMed): 16582901, 16921383, 16733527

Step 82.
Equation: ADAP (FYB1) -> ADAP (FYB1) {active, O4'-phospho-L-tyrosine}
Catalysed by: TCR/CD3/MHC II/CD4/Fyn {active, form 2} [integral to membrane]
Inhibited by: SHP2 (PTPN11)
Where:
  TCR/CD3/MHC II/CD4/Fyn {active, form 2} = complex of 2 CD3E {active, O4'-phospho-L-tyrosine at 188, O4'-phospho-L-tyrosine at 199}, CD3D {active, O4'-phospho-L-tyrosine at 149, O4'-phospho-L-tyrosine at 160}, peptide, CD4, TCR-alpha (TRAC), CD3G, TCR-beta (TRBC1), 2 TCRz (CD247) {active, O4'-phospho-L-tyrosine at 72, O4'-phospho-L-tyrosine at 83, O4'-phospho-L-tyrosine at 111, O4'-phospho-L-tyrosine at 123, O4'-phospho-L-tyrosine at 142, O4'-phospho-L-tyrosine at 153}, MHC II alpha (HLA-DRA), Fyn {O4'-phospho-L-tyrosine at 419}, MHC II beta
Evidence (PubMed): 9207119, 15933714
Followed by: step 83

Step 83. Complex assembly
Equation: ADAP (FYB1) {active, O4'-phospho-L-tyrosine} + LAT/GRAP2/SLP76 {active} [integral to membrane] -> LAT/GRAP2/SLP76/ADAP {active} [integral to membrane]
Where:
  LAT/GRAP2/SLP76/ADAP {active} = complex of SLP76 (LCP2) {O4'-phospho-L-tyrosine at 113, O4'-phospho-L-tyrosine at 128, O4'-phospho-L-tyrosine at 145}, LAT {O4'-phospho-L-tyrosine at 36, O4'-phospho-L-tyrosine at 45, O4'-phospho-L-tyrosine at 64, O4'-phospho-L-tyrosine at 70, O4'-phospho-L-tyrosine at 110, O4'-phospho-L-tyrosine at 127, O4'-phospho-L-tyrosine at 132, O4'-phospho-L-tyrosine at 171, O4'-phospho-L-tyrosine at 191, O4'-phospho-L-tyrosine at 226}, ADAP (FYB1) {O4'-phospho-L-tyrosine}, GRAP2
Evidence (PubMed): 9207119
Followed by: integrin-mediated signaling pathway

Step 84.
Equation: CAT1 (TRPV6) -> CAT1 (TRPV6) {active}
Takes place in: plasma membrane
Inhibited by: Ca2+
Evidence (PubMed): 11287959, 12361955
Followed by: step 85

Step 85. Transport
Equation: Ca2+ [extracellular region] -> Ca2+ [cytoplasm]
Catalysed by: CAT1 (TRPV6) {active} [plasma membrane]
Evidence (PubMed): 11287959, 12361955

Step 86. Complex assembly
Inputs: IKK complex {active, form 1}
Takes place in: cytoplasm

Step 87.
Inputs: Ca2+
Takes place in: cytoplasm

Participating genes (69): AKT1, BCL10, CARD11, CBL, CD247, CD28, CD3D, CD3E, CD3G, CD4, CD80, CD86, CDC42, CHUK, CSK, DBNL, FLNA, FYB1, FYN, GAB2, GRAP2, GRB2, HLA-DRA, HRAS, IKBKB, IKBKG, ITK, KRAS, LAT, LCK, LCP2, MALT1, MAP3K14, MAP3K8, MAP4K1, NCK1, NRAS, O00145, ORAI1, P04229, PAG1, PDPK1, PIK3CA, PLCG1, PRKCA, PRKCB, PRKCE, PRKCQ, PTEN, PTPN11, PTPN6, PTPRC, RAP1A, RASGRP1, RASGRP2, RASSF5, SH3BP2, SHC1, SLA2, SOS1, STIM1, STK39, TRAC, TRAF6, TRBC1, TRPV6, VAV1, WAS, ZAP70

Pathway: TCR signaling in naïve CD4+ T cells
NCI-Nature Pathway Interaction Database tcr_pathway

Outcomes:
- integrin-mediated signaling pathway: positive regulators: LAT/GRAP2/SLP76/ADAP {active}
- integrin-mediated signaling pathway: positive regulators: RAP1A/GTP/RAPL {active}
- actin polymerization or depolymerization: positive regulators: CDC42/GTP/WASP {active}
- proteasomal ubiquitin-dependent protein catabolic process: positive regulators: VAV1/CBL/Ubiquitin {inactive}
- proteasomal ubiquitin-dependent protein catabolic process: positive regulators: TCR/CD3/MHC II/CD4/LCK/CBL/Ubiquitin {inactive}
- proteasomal ubiquitin-dependent protein catabolic process: positive regulators: TCR/CD3/MHC II/CD4/LCK/ZAP-70/CBL/SLAP-2/Ubiquitin {inactive}